A drug

Properties:
Formula: C22H28F2O5
Exact mass: 410.1905
Mol weight: 410.45

Efficacy:
Anti-inflammatory, Glucocorticoid receptor agonist

Targets:
NR3C1 (GR)

Pathways of the targets:
Neuroactive ligand-receptor interaction (hsa04080)

Class:
Anti-inflammatory
DG01955  Corticosteroid
DG02068  Glucocorticoid

The drug described above: Flumethasone (USAN)
KEGG drug D04208
Also called: Flumetasone (INN)

Classification:
Anatomical Therapeutic Chemical (ATC) classification > D DERMATOLOGICALS > D07 CORTICOSTEROIDS, DERMATOLOGICAL PREPARATIONS > D07A CORTICOSTEROIDS, PLAIN > D07AB Corticosteroids, moderately potent (group II) > D07AB03 Flumetasone
Anatomical Therapeutic Chemical (ATC) classification > D DERMATOLOGICALS > D07 CORTICOSTEROIDS, DERMATOLOGICAL PREPARATIONS > D07X CORTICOSTEROIDS, OTHER COMBINATIONS > D07XB Corticosteroids, moderately potent, other combinations > D07XB01 Flumetasone
Drug groups > Anti-inflammatory > DG01955  Corticosteroid > DG02068  Glucocorticoid > DG00412  Flumetasone
Target-based classification of drugs > Nuclear receptors > Estrogen like receptors > 3-Ketosteroid receptor > NR3C1 (GR)

Comment:
Same as: C14479
ATC code: D07AB03 D07XB01
Chemical structure group: DG00412

Cross-references:
CAS: 2135-17-3
PubChem: 47206154
LigandBox: D04208
NIKKAJI: J7.332F
